Organism: Flavobacterium johnsoniae (strain ATCC 17061 / DSM 2064 / JCM 8514 / BCRC 14874 / CCUG 350202 / NBRC 14942 / NCIMB 11054 / UW101) (Cytophaga johnsonae)

Sub-pathway: riboflavin from 2-hydroxy-3-oxobutyl phosphate and 5-amino-6-(D-ribitylamino)uracil
Step 1 of 2: 6,7-dimethyl-8-ribityllumazine synthase, gene ribH (Fjoh_0212), UniProt A5FNH3, EC 2.5.1.78
  (2S)-2-hydroxy-3-oxobutyl phosphate + 5-amino-6-(D-ribitylamino)uracil = 6,7-dimethyl-8-(1-D-ribityl)lumazine + phosphate + 2 H2O + H(+) [RHEA:26152]
  Evidence for the pathway: by sequence model

Pathway: riboflavin biosynthesis (cofactor biosynthesis) in Flavobacterium johnsoniae (strain ATCC 17061 / DSM 2064 / JCM 8514 / BCRC 14874 / CCUG 350202 / NBRC 14942 / NCIMB 11054 / UW101) (Cytophaga johnsonae).
